Ortholog: deformed epidermal autoregulatory factor 1
KEGG ortholog K23041
Symbol: DEAF1

[Diseases]
* Autosomal dominant intellectual developmental disorder (H00773)
* Neurodevelopmental disorder with movement abnormalities or hypotonia (H02397)

[Functional classification]
* KEGG Orthology (KO) > Brite Hierarchies > Protein families: genetic information processing > Transcription factors
* KEGG Orthology (KO) > Brite Hierarchies > Protein families: genetic information processing > Messenger RNA biogenesis
* Transcription factors > Eukaryotic type > beta-Scaffold factors with minor groove contacts > SAND domain-containing proteins
* Messenger RNA biogenesis > Eukaryotic type > mRNA surveillance and transport factors > Transport factors > eIF4F and regulatory proteins

[Genes in model organisms]
* Homo sapiens (human): DEAF1
* Mus musculus (house mouse): Deaf1
* Drosophila melanogaster (fruit fly): Deaf1
* Rattus norvegicus (rat): Deaf1
* Danio rerio (zebrafish): deaf1

[References]
* Huggenvik JI et al. Characterization of a nuclear deformed epidermal autoregulatory factor-1 (DEAF-1)-related (NUDR) transcriptional regulator protein. Mol Endocrinol 12:1619-39 (1998) PMID:9773984
